Organism: Bacillus mycoides (strain KBAB4) (Bacillus weihenstephanensis)

Member: Putative 8-amino-7-oxononanoate synthase, gene bioF (BcerKBAB4_3949), UniProt A9VG56, EC 2.3.1.47
  6-carboxyhexanoyl-[ACP] + L-alanine + H(+) = (8S)-8-amino-7-oxononanoate + holo-[ACP] + CO2 [RHEA:42288]
  Cofactors: pyridoxal 5'-phosphate

Sub-pathway: biotin from 7,8-diaminononanoate
Step 2 of 2: Biotin synthase, gene bioB (BcerKBAB4_3946), UniProt A9VG53, EC 2.8.1.6
  (4R,5S)-dethiobiotin + (sulfur carrier)-SH + 2 reduced [2Fe-2S]-[ferredoxin] + 2 S-adenosyl-L-methionine = (sulfur carrier)-H + biotin + 2 5'-deoxyadenosine + 2 L-methionine + 2 oxidized [2Fe-2S]-[ferredoxin] [RHEA:22060]
  Cofactors: [4Fe-4S] cluster, [2Fe-2S] cluster
  Function: Catalyzes the conversion of dethiobiotin (DTB) to biotin by the insertion of a sulfur atom into dethiobiotin via a radical-based mechanism.
  Evidence for the pathway: by sequence model

Pathway: biotin biosynthesis (cofactor biosynthesis) in Bacillus mycoides (strain KBAB4) (Bacillus weihenstephanensis).
